Enzyme: MIB2
Organism: Homo sapiens
Modification: ubiquitination
Protein name: E3 ubiquitin-protein ligase MIB2

Substrates and sites (the sources may list a subunit or partner of the modifying enzyme):
- RIPK1: Lys377 [SIGNOR; PMID 29642005]